Eif4e2 (MGI:MGI:1914440)
Organism: Mus musculus
Type: Gene Ontology causal activity model

Annotated activities:
- Eif4e2 acts causally upstream of or within negative regulation of translation [GO_REF:0000008]
- Eif4e2 acts causally upstream of or within in utero embryonic development [PMID 22751931]